Quinolinate (cpd02333) in ModelSEED biochemistry

formula C7H3NO4, charge -2, mass 165.0; SMILES O=C([O-])c1cccnc1C(=O)[O-]; InChIKey GJAWHXHKYYXBSV-UHFFFAOYSA-L

Synonyms: 2,3-Pyridinedicarboxylic acid; 2,3-pyridinedicarboxylate; 2,3-pyridinedicarboxylic acid; Pyridine-2,3-dicarboxylate; Quinolinic acid; pyridine-2,3-dicarboxylate; pyridine-2,3-dicarboxylic acid; quinolinic acid

KEGG C03722; MetaCyc QUINOLINATE; ChEBI 29959; BiGG quln

Formed in:
- beta-Alanine => Quinolinate (rxn00664)
- CO2 + PPi + Nicotinate ribonucleotide <=> 2 H+ + PRPP + Quinolinate (rxn02402, EC 2.4.2.19)
- Glycerone-phosphate + Iminoaspartate => 2 H2O + Phosphate + H+ + Quinolinate (rxn02988, EC 2.5.1.72)
- 2-Amino-3-carboxymuconate semialdehyde => H2O + H+ + Quinolinate (rxn02989)
- Quinolinate [inside] <=> Quinolinate [outside] (rxn09716)
- FAD + L-Aspartate + Glycerone-phosphate => 2 H2O + Phosphate + H+ + FADH2 + Quinolinate (rxn13812)
- O2 + L-Aspartate + Glycerone-phosphate => 2 H2O + Phosphate + H2O2 + H+ + Quinolinate (rxn20662)
- O2 + 3-Hydroxyanthranilate => H2O + H+ + Quinolinate (rxn50060)
Consumed in:
- H+ + Quinolinate => CO2 + Niacin (rxn01267)
- Phosphate + Quinolinate => Glycerone-phosphate + Iminoaspartate (rxn30754)
- Phosphate + H2O2 + Quinolinate => O2 + L-Aspartate + Glycerone-phosphate (rxn30755)
- 6 H+ + 5 PRPP + 3 Quinolinate => 6 PPi + 13 CO + 3 Nicotinate ribonucleotide (rxn31437)